MNXR177327: RXN-8811.c

Reaction: 7a-Hydroxy-o-carbamoyl-deacetylcephalosporin C = O-Carbamoyl-deacetylcephalosporin C + H2O
Not balanced or not checked.

The same reaction in each source database:
- ModelSEED rxn25167 (RXN-8811.c): H2O + O-Carbamoyl-deacetylcephalosporin C = 2 H+ + 7a-Hydroxy-o-carbamoyl-deacetylcephalosporin C
